Drug: Motexafin lutetium (USAN)
KEGG drug D05081
Also called: Lutrin (TN)

Properties
  Formula: C48H66N5O10. Lu. (C2H3O2)2. xH2O

Efficacy
  Anti-atherosclerotic, Antineoplastic

Comment
  Chemical structure group: DG02896

Cross-references
  CAS: 156436-90-7
  PubChem: 47206808
